Reaction class: C1x-C1y:*-O2x:C1x+N1y-C1x+N1y; O1a-O2x:*-C1y:C1c-C1y
KEGG reaction class RC01390 (atom-type changes at the reaction centre, the different atoms and the matched atoms)

Substrate-product pairs:
  Proclavaminic acid / Dihydroclavaminic acid

Reactions:
  Proclavaminic acid + Oxygen + 2-Oxoglutarate <=> Dihydroclavaminic acid + CO2 + Succinate + H2O (R05468)

Pathways:
  Clavulanic acid biosynthesis (rn00331)
  Metabolic pathways (rn01100)
  Biosynthesis of secondary metabolites (rn01110)

Orthologs:
  clavaminate synthase [EC:1.14.11.21] (K12675)
